Vmn1r201 (MGI:MGI:2159690)
Organism: Mus musculus
Type: Gene Ontology causal activity model

Annotated activities:
- Vmn1r201 acts causally upstream of or within response to pheromone [sequence similarity: PMID 11802169]
- Vmn1r201 has pheromone binding [sequence similarity: PMID 11802169]
- Vmn1r201 has pheromone receptor activity [sequence similarity: PMID 11802169]
Other statements:
- Vmn1r201 (located in plasma membrane) [sequence similarity: PMID 11802169]